PXA2 (SGD:S000001671)
Organism: Saccharomyces cerevisiae S288C
Type: Gene Ontology causal activity model

Annotated activities:
- PXA2 has ATPase-coupled transmembrane transporter activity [PMID 9395310]
- PXA2 acts in fatty acid transmembrane transport [PMID 9395310]
Other statements:
- PXA2 (located in peroxisomal membrane) [PMID 9395310]
- PXA2 (located in peroxisome) [PMID 27663510]